Organism: Mus musculus
Source: PhosphoSitePlus regulatory sites

Modified sites with a known effect (2):
- S832 phosphorylation: NGRPRSNsWQGNMGG | function: protein stabilization; molecular association, regulation | process: endocytosis, inhibited | protein binding: 14-3-3 epsilon (induced); AP2M1 iso2 (disrupted) | PMID 34910912
- S855 phosphorylation: RFRPRSNsTETLSPA | function: protein stabilization; molecular association, regulation | process: endocytosis, inhibited | protein binding: 14-3-3 epsilon (induced) | PMID 34910912

Protein: Adam22 (a disintegrin and metallopeptidase domain 22)
Protein type: Cell adhesion; Membrane protein, integral; Motility/polarity/chemotaxis
UniProt: Q9R1V6
